SynGO synapse annotation of NLGN4X
Organism: Homo sapiens
Type: Gene Ontology causal activity model
Rationale: HA-NLGN4 (knocked into human NLGN4 gene at C-terminal to the extracellular sequence) subcellular localization was investigated in mixed cultures of excitatory and inhibitory neurons derived from human embryonic stem cells (ESCs). Figure 1k, S1k: confocal imaging of immunofluorescence labeling for Homer1, PSD-95 (DLG4), VGAT and VGLUT revealed that more than 80% of excitatory synapses were occupied by NLGN4-HA signal whereas less than 40% of inhibitory synapses were NLGN4-HA positive. Figure 1L, S1L: super-resolution microscopy (STORM) imaging with markers for pre- (Synapsin-1) and post- (PSD-95) synaptic compartments showed postsynaptic localization for NLGN4. Authors summarized their NLGN4 localization results as "we found that the NLGN4 expression pattern differs between mouse and human brain with predominant expression of human NLGN4 in cortex, that human neurons derived from ESCs produce cell type-dependent levels of NLGN4 and that the majority of synaptic human NLGN4 is localized to excitatory synapses." Based on the known transmembrane topology of this protein, "integral component of ... membrane" term was selected. Authors also reflect on their findings of Figures 3 and S3 as "This observation is consistent with our imaging data (Figure 1L) and with the notion that neuroligins are adhesion proteins of the postsynaptic membrane (Graf et al., 2004, Song et al., 1999).". Experimental description: Results: "We then aimed to investigate the subcellular localization of NLGN4, but the lack of antibodies made direct labeling impossible. Thus, we knocked-in the human influenza hemagglutinin (HA) into the human NLGN4 gene (C-terminal to the extracellular sequence) in ESCs" Note that the NLGN4 protein used in this study is actually the X-linked variant; NLGN4X. Partial AA sequence from Figure S1A shows "TCPPDYTLTLRRSPDDIPL". Note that the last AA in this range is L, matching NLGN4X (while NLGN4Y sequence would be the same except for last AA, which should be F for the Y-linked variant). See further FASTA for uniprot records Q8N0W4 and Q8NFZ3
Gene products: NLGN4X

Annotated activities:
1. activity of NLGN4X [PMID 31257103]
   occurs in: postsynaptic density membrane (part of glutamatergic synapse (part of cerebral cortex)) [PMID 31257103]